TSPYL1: innate immunity interactions
Curated in InnateDB. Organism: Homo sapiens.

APP physically associates with TSPYL1 (physical association). protein array, PMID 21832049